Reaction: cephalosporin C (MNXM1321) + H2O (WATER) = Substituted beta-amino acid (MNXM740674)
Not balanced or not checked.
Compounds:
- cephalosporin C (MNXM1321; chebi:57511), C16H20N3O8S, charge -1, SMILES CC(=O)OCC1=C(C(=O)[O-])N2C(=O)[C@@H](NC(=O)CCC[C@@H]([NH3+])C(=O)[O-])[C@H]2SC1
- H2O (WATER; mnx:WATER), H2O, charge 0, SMILES [H]O[H]
- Substituted beta-amino acid (MNXM740674; sabiorkM:6865)

The same reaction in each source database:
- SABIO-RK: H2O + Cephalosporin C = Substituted beta-amino acid

Names: beta-lactamase
EC numbers: 3.5.2.6 (beta-lactamase)
Source identifiers: SABIO-RK 9936
MetaNetX MNXR134127
